Reaction: NADH + H+ + L-Aspartate 4-semialdehyde + 1,3-Diaminopropane <-> NAD+ + H2O + Carboxynorspermidine (SABIO-RK)

Vibrio alginolyticus: carboxynorspermidine synthase (EC 1.5.1.43), N646_1023 (P0DPE4). Source: Purification and some properties of carboxynorspermidine synthase participating in a novel biosynthetic pathway for norspermidine in Vibrio alginolyticus (PMID 1955861).
  NADH + H+ + L-Aspartate 4-semialdehyde + 1,3-Diaminopropane => Carboxynorspermidine + H2O + NAD+; rate law Michaelis-Menten; pH 7.5, 37 °C; Vmax 0.000225 mol s^-1 g^-1, concentration(L-Aspartate 4-semialdehyde) 0.015 M, concentration(1,3-Diaminopropane) 0.015 M, Km(NADH) 0.00297 M